Reaction: S-adenosyl-L-methionine:histamine N-tele-methyltransferase
KEGG reaction R02155

Equation
S-Adenosyl-L-methionine + Histamine <=> S-Adenosyl-L-homocysteine + N-Methylhistamine

Compounds
S-Adenosyl-L-methionine (C00019, C15H22N6O5S)
S-Adenosyl-L-homocysteine (C00021, C14H20N6O5S)
Histamine (C00388, C5H9N3)
N-Methylhistamine (C05127, C6H11N3)

Substrate-product pairs
S-Adenosyl-L-methionine / S-Adenosyl-L-homocysteine (RC00003)
Histamine / N-Methylhistamine (RC00655)

Pathways
Histidine metabolism (map00340)
Metabolic pathways (map01100)

Enzymes
histamine N-methyltransferase (EC 2.1.1.8)

Orthologs
histamine N-methyltransferase (HNMT, K00546): human HNMT

Cross-references
RHEA: 19304
